Complex: Cyclin L2-CDK11B(p110) complex
Organism: Mus musculus
Complex Portal accession: CPX-350

Cyclin-dependent protein kinase complex. Role in pre-mRNA splicing and transcription regulation, possibly through phosphorylation of the splicing factor SFRS7 (Q8BL97). Phosphorylated by CHK2 (Q9Z265), a key mediator in the response to DNA damage, however the phosphorylation appears to occur in a DNA damage-independent manner and is not required for kinase activity but does promote pre-mRNA splicing.

Properties: CDKs have a two-lobed structure. The amino-terminal lobe contains beta-sheets, the carboxy-terminal lobe is rich in alpha-helices, and the active site is sandwiched in-between. In the cyclin-free, monomeric form the CDK catalytic cleft is closed by a region known as the T-loop, preventing enzymatic activity. Cyclin binding leads to a conformational change, enabling activation of catalytic activity.

Gene Ontology: cyclin-dependent protein serine/threonine kinase activity (GO:0004693); regulation of RNA splicing (GO:0043484); cyclin-dependent protein kinase holoenzyme complex (GO:0000307); protein kinase activity (GO:0004672)

Components:
1. Cdk11b (Cyclin-dependent kinase 11B, UniProt P24788-1)
2. Ccnl2 (Cyclin-L2, UniProt Q9JJA7)

EC: 2.7.11.22
Evidence: biological system reconstruction evidence based on homology evidence used in manual assertion (ECO:0005610)